RHEA:12504: thiomorpholine-carboxylate dehydrogenase

Enzyme classification: EC 1.5.1.25, thiomorpholine-carboxylate dehydrogenase
Equation: (3R)-1,4-thiomorpholine-3-carboxylate + NAD(+) = 3,4-dehydrothiomorpholine-3-carboxylate + NADH + 2 H(+)
Left side:
- (3R)-1,4-thiomorpholine-3-carboxylate [(3R)-1,4-thiomorpholine-3-carboxylic acid zwitterion]: CHEBI:176873; formula C5H9NO2S, charge 0; SMILES O=C([O-])[C@@H]1CSCC[NH2+]1
- NAD(+) [NAD(1−)]: CHEBI:57540; formula C21H26N7O14P2, charge -1; SMILES NC(=O)c1ccc[n+]([C@@H]2O[C@H](COP(=O)([O-])OP(=O)([O-])OC[C@H]3O[C@@H](n4cnc5c(N)ncnc54)[C@H](O)[C@@H]3O)[C@@H](O)[C@H]2O)c1
Right side:
- 3,4-dehydrothiomorpholine-3-carboxylate: CHEBI:58517; formula C5H6NO2S, charge -1; SMILES O=C([O-])C1=NCCSC1
- NADH [NADH(2−)]: CHEBI:57945; formula C21H27N7O14P2, charge -2; SMILES NC(=O)C1=CN([C@@H]2O[C@H](COP(=O)([O-])OP(=O)([O-])OC[C@H]3O[C@@H](n4cnc5c(N)ncnc54)[C@H](O)[C@@H]3O)[C@@H](O)[C@H]2O)C=CC1
- 2 x H(+) [hydron]: CHEBI:15378; formula H, charge 1; SMILES [H+]
Reaction SMILES (left to right): O=C([O-])[C@@H]1CSCC[NH2+]1.NC(=O)C1=CC=C[N+]([C@@H]2O[C@H](COP(=O)([O-])OP(=O)([O-])OC[C@H]3O[C@@H](N4C=NC5=C4N=CN=C5N)[C@H](O)[C@@H]3O)[C@@H](O)[C@H]2O)=C1>>O=C([O-])C1=NCCSC1.NC(=O)C1=CN([C@@H]2O[C@H](COP(=O)([O-])OP(=O)([O-])OC[C@H]3O[C@@H](N4C=NC5=C4N=CN=C5N)[C@H](O)[C@@H]3O)[C@@H](O)[C@H]2O)C=CC1.[H+].[H+]
Status: approved, chemically balanced.
Cross-references: MetaCyc 1.5.1.25-RXN; KEGG R04339

Enzymes curated in Swiss-Prot (5 proteins, 5 organisms):
- Bos taurus (Bovine): CRYM, Ketimine reductase mu-crystallin (Q2KHX6; physiological direction right-to-left; experimental; PMID:3191146)
- Homo sapiens (Human): CRYM, Ketimine reductase mu-crystallin (Q14894; physiological direction right-to-left; experimental; PMID:21332720, PMID:25931162)
- Macropus fuliginosus (Western gray kangaroo) (Kangurus fuliginosus): CRYM, Ketimine reductase mu-crystallin (Q28488; physiological direction right-to-left; by similarity)
- Mus musculus (Mouse): Crym, Ketimine reductase mu-crystallin (O54983; physiological direction right-to-left; by similarity)
- Rattus norvegicus (Rat): Crym, Ketimine reductase mu-crystallin (Q9QYU4; physiological direction right-to-left; by similarity)

Literature: PMID:3371353, PMID:21332720
